MNXR107282: 6-phospho-2-dehydro-D-gluconate:NAD+ 2-oxidoreductase

Reaction: NADH (MNXM10) + 6-phospho-2-dehydro-D-gluconate (MNXM1218) + H(+) (MNXM1) = 6-phospho-D-gluconate (MNXM734080) + NAD(+) (MNXM8)
Mass and charge balanced.
EC numbers: 1.1.1.43 (phosphogluconate 2-dehydrogenase)

The same reaction in each source database:
- KEGG R02032 (6-phospho-2-dehydro-D-gluconate:NAD+ 2-oxidoreductase): 6-Phospho-D-gluconate + NAD+ <=> 6-Phospho-2-dehydro-D-gluconate + NADH + H+
- Rhea 16821: 6-phospho-D-gluconate + NAD(+) = 6-phospho-2-dehydro-D-gluconate + NADH + H(+)
- SABIO-RK 567: NAD+ + 6-Phospho-D-gluconate = NADH + H+ + 6-Phospho-2-dehydro-D-gluconate
- ModelSEED rxn01474 (6-Phospho-2-dehydro-D-gluconate:NAD+ 2-oxidoreductase; 2-keto-6-phosphogluconate reductase; 6-phospho-D-gluconate:NAD(P)+ 2-oxidoreductase; 6-phosphogluconate dehydrogenase (NAD); 6-phosphogluconic dehydrogenase; R02032; gluconate 6-phosphate dehydrogenase; phosphogluconate 2-dehydrogenase; phosphogluconate dehydrogenase): NAD + 6-Phospho-D-gluconate = NADH + H+ + 6-Phospho-2-dehydro-D-gluconate
